Kinetic measurements of one enzymatic reaction
Erwinia rhapontici: alpha-glucosidase (EC 3.2.1.20), palH (Q9AI65). Source: Evolution and biochemistry of family 4 glycosidases: implications for assigning enzyme function in sequence annotations (PMID 19625389).
  - forward direction; cofactor 1,4-Dithiothreitol, NAD+, Mn2+; rate law Michaelis-Menten; recombinant; pH 7.5, 25 °C; concentration(Trehalulose) 0 to 0.02 M, concentration(NAD+) 0.001 M, concentration(Mn2+) 0.001 M, Km(Trehalulose) 0.00363 ± 0.00031 M, Vmax 7.833e-06 ± 1.667e-07 mol s^-1 g^-1, concentration(unknown compound) 0.046 mg/ml, concentration(1,4-Dithiothreitol) 0.005 M, kcat 0.4 s^-1

Reaction: H2O + Trehalulose <-> alpha-D-Glucose + beta-D-Fructose (SABIO-RK)